Type: protein
Organism: Homo sapiens

Targets:
[this protein] up-regulates NTRK1 by binding. PMID 11114882
[this protein] up-regulates NTRK2 by binding. PMID 7679912

Regulator: NTF4
Identifier: P34130
Protein name: Neurotrophin-4